Coenzyme A biosynthesis in Bacillus subtilis (strain 168)

Class: Cofactor biosynthesis

Sub-pathway: CoA from (R)-pantothenate
Step 1 of 5: Pantothenate kinase, gene coaA (BSU23760), UniProt P54556, EC 2.7.1.33
  (R)-pantothenate + ATP = (R)-4'-phosphopantothenate + ADP + H(+) [RHEA:16373]
  Location: Cytoplasm
Step 1 of 5: Type III pantothenate kinase, gene coaX (BSU00700), UniProt P37564, EC 2.7.1.33
  (R)-pantothenate + ATP = (R)-4'-phosphopantothenate + ADP + H(+) [RHEA:16373]
  Cofactors: NH4(+), K(+)
  Regulation: Not regulated by feedback inhibition by CoA and its thioesters as described for many other pantothenate kinases. Not inhibited by N-pentylpantothenamide (N5-Pan), and this compound cannot act as a substrate either.
  Location: Cytoplasm
Step 2 of 5: Coenzyme A biosynthesis bifunctional protein CoaBC, gene coaBC (BSU15700), UniProt O35033, EC 4.1.1.36, 6.3.2.5
  N-[(R)-4-phosphopantothenoyl]-L-cysteine + H(+) = (R)-4'-phosphopantetheine + CO2 [RHEA:16793]
  (R)-4'-phosphopantothenate + L-cysteine + CTP = N-[(R)-4-phosphopantothenoyl]-L-cysteine + CMP + diphosphate + H(+) [RHEA:19397]
  Cofactors: Mg(2+), FMN
  Function: Catalyzes two sequential steps in the biosynthesis of coenzyme A. In the first step cysteine is conjugated to 4'-phosphopantothenate to form 4-phosphopantothenoylcysteine. In the second step the latter compound is decarboxylated to form 4'-phosphopantotheine.
  Evidence for the pathway: by sequence model
Step 3 of 5: Coenzyme A biosynthesis bifunctional protein CoaBC, gene coaBC (BSU15700), UniProt O35033, EC 4.1.1.36, 6.3.2.5
  N-[(R)-4-phosphopantothenoyl]-L-cysteine + H(+) = (R)-4'-phosphopantetheine + CO2 [RHEA:16793]
  (R)-4'-phosphopantothenate + L-cysteine + CTP = N-[(R)-4-phosphopantothenoyl]-L-cysteine + CMP + diphosphate + H(+) [RHEA:19397]
  Cofactors: Mg(2+), FMN
  Evidence for the pathway: by sequence model
Step 4 of 5: Phosphopantetheine adenylyltransferase, gene coaD (BSU15020), UniProt O34797, EC 2.7.7.3
  (R)-4'-phosphopantetheine + ATP + H(+) = 3'-dephospho-CoA + diphosphate [RHEA:19801]
  Cofactors: Mg(2+)
  Location: Cytoplasm
  Function: Reversibly transfers an adenylyl group from ATP to 4'-phosphopantetheine, yielding dephospho-CoA (dPCoA) and pyrophosphate.
  Evidence for the pathway: by sequence model
Step 5 of 5: Dephospho-CoA kinase, gene coaE (BSU29060), UniProt O34932, EC 2.7.1.24
  3'-dephospho-CoA + ATP = ADP + CoA + H(+) [RHEA:18245]
  Location: Cytoplasm
  Evidence for the pathway: by sequence model
